Organism: Escherichia coli K-12 MG1655
Location: Cell inner membrane; Multi-pass membrane protein
General function: Involved in transporter activity
Specific function: Part of the ABC transporter complex ArtPIQMJ involved in arginine transport. Probably responsible for the translocation of the substrate across the membrane

## Reactions
L-Arginine + Adenosine triphosphate + Water => L-Arginine + Adenosine diphosphate + Phosphate + Hydrogen ion + ADP

## Metabolites
Adenosine triphosphate; ADP; Hydrogen ion; L-Arginine; Phosphate; Water

## Gene Ontology
Component: cell part; integral to membrane; intrinsic to membrane; membrane; membrane part
Function: transporter activity
Process: establishment of localization; transport

## References
PMID 9278503, PMID 15919996, PMID 16738553, PMID 8905232, PMID 8501075, PMID 8801422

Protein: Arginine ABC transporter permease protein ArtQ (artQ, b0862, UniProt P0AE34)